Drug: Ziprasidone hydrochloride (USP)
KEGG drug D01939
Also called: Ziprasidone hydrochloride hydrate (JAN); Geodon (TN)

## Properties
Formula: C21H21ClN4OS. HCl. H2O
Exact mass: 466.0997
Mol weight: 467.41

## Efficacy
Antipsychotic

## Diseases
Schizophrenia
Bipolar I disorder

## Targets
DRD2
HTR2A

## Pathways of the targets
Neuroactive ligand-receptor interaction (hsa04080)
Serotonergic synapse (hsa04726)
Dopaminergic synapse (hsa04728)

## Class
Neuropsychiatric agent
DG01478  Dopamine antagonist
DG01474  Dopamine D2-receptor antagonist

## Products
ZIPRASIDONE (Chartwell RX), ZIPRASIDONE (Dr. Reddy's Laboratories Limited), ZIPRASIDONE (Major Pharmaceuticals), ZIPRASIDONE (Mylan Pharmaceuticals), ZIPRASIDONE (NorthStar Rx LLC), ZIPRASIDONE (REMEDYREPACK), ZIPRASIDONE HYDROCHLORIDE (A-S Medication Solutions), ZIPRASIDONE HYDROCHLORIDE (American Health Packaging), ZIPRASIDONE HYDROCHLORIDE (Apotex Corp.), ZIPRASIDONE HYDROCHLORIDE (Aurobindo Pharma Limited), ZIPRASIDONE HYDROCHLORIDE (AvPAK), ZIPRASIDONE HYDROCHLORIDE (BluePoint Laboratories), ZIPRASIDONE HYDROCHLORIDE (Bryant Ranch Prepack), ZIPRASIDONE HYDROCHLORIDE (Bryant Ranch Prepack), ZIPRASIDONE HYDROCHLORIDE (Bryant Ranch Prepack), ZIPRASIDONE HYDROCHLORIDE (Bryant Ranch Prepack), ZIPRASIDONE HYDROCHLORIDE (Bryant Ranch Prepack), ZIPRASIDONE HYDROCHLORIDE (Bryant Ranch Prepack), ZIPRASIDONE HYDROCHLORIDE (Coupler LLC), ZIPRASIDONE HYDROCHLORIDE (Coupler LLC), ZIPRASIDONE HYDROCHLORIDE (Golden State Medical Supply), ZIPRASIDONE HYDROCHLORIDE (Macleods Pharmaceuticals Limited), ZIPRASIDONE HYDROCHLORIDE (McKesson Corporation dba SKY Packaging), ZIPRASIDONE HYDROCHLORIDE (NuCare Pharmaceuticals), ZIPRASIDONE HYDROCHLORIDE (NuCare Pharmaceuticals), ZIPRASIDONE HYDROCHLORIDE (Proficient Rx LP), ZIPRASIDONE HYDROCHLORIDE (Proficient Rx LP), ZIPRASIDONE HYDROCHLORIDE (Proficient Rx LP), ZIPRASIDONE HYDROCHLORIDE (REMEDYREPACK), ZIPRASIDONE HYDROCHLORIDE (REMEDYREPACK), ZIPRASIDONE HYDROCHLORIDE (REMEDYREPACK), ZIPRASIDONE HYDROCHLORIDE (REMEDYREPACK), ZIPRASIDONE HYDROCHLORIDE (REMEDYREPACK)

## Classification
Anatomical Therapeutic Chemical (ATC) classification > N NERVOUS SYSTEM > N05 PSYCHOLEPTICS > N05A ANTIPSYCHOTICS > N05AE Indole derivatives > N05AE04 Ziprasidone
USP drug classification > Antipsychotics > 2nd Generation/Atypical > Ziprasidone
USP drug classification > Bipolar Agents > Bipolar Agents, Other > Ziprasidone
Drug groups > Neuropsychiatric agent > DG01478  Dopamine antagonist > DG01474  Dopamine D2-receptor antagonist > DG00892  Ziprasidone
Target-based classification of drugs > G Protein-coupled receptors > Rhodopsin family > Dopamine > DRD2
Target-based classification of drugs > G Protein-coupled receptors > Rhodopsin family > Serotonin > HTR2A
New drug approvals in the USA [br08319.html] > New molecular entities and new therapeutic biological products
New drug approvals in the USA, Europe and Japan [br08328.html] > Approval dates by FDA, EMA and PMDA

## Comment
ATC code: N05AE04
Chemical structure group: DG00892
Product (DG00892): D01939<US> D02100<US>

## Cross-references
CAS: 138982-67-9
PubChem: 7849001
LigandBox: D01939
